microRNA: hsa-miR-5186
Species: Homo sapiens
Database: miRTarBase
Content: experimentally tested microRNA to target interactions; genes are those of the organism named

Weak evidence from HITS-CLIP, PMID 23313552 (22):
- AGXT2 (alanine--glyoxylate aminotransferase 2)
- ATP13A4 (ATPase 13A4)
- C5AR2 (complement C5a receptor 2)
- CHST6 (carbohydrate sulfotransferase 6)
- DOCK7 (dedicator of cytokinesis 7)
- EHD4 (EH domain containing 4)
- FAM234B (family with sequence similarity 234 member B)
- GLG1 (golgi glycoprotein 1)
- LRIG2 (leucine rich repeats and immunoglobulin like domains 2)
- MYPN (myopalladin)
- NLRP9 (NLR family pyrin domain containing 9)
- NR3C1 (nuclear receptor subfamily 3 group C member 1)
- PNO1 (partner of NOB1 homolog)
- PPIL6 (peptidylprolyl isomerase like 6)
- RNF115 (ring finger protein 115)
- SRRD (SRR1 domain containing)
- SSR2 (signal sequence receptor subunit 2)
- STX4 (syntaxin 4)
- UBXN2A (UBX domain protein 2A)
- ZNF101 (zinc finger protein 101)
- ZNF749 (zinc finger protein 749)
- ZYG11A (zyg-11 family member A, cell cycle regulator)

Weak evidence from HITS-CLIP, PMID 23706177 (7):
PRXL2C, CEP20, IBA57, PRICKLE1, INTS7, SMS, LYRM4

Weak evidence from HITS-CLIP, PMID 23824327 (21):
ALG14, AMD1, CCDC160, CHRM3, CNNM2, CRKL, EIF4EBP1, HSD17B12, MELK, MFSD2A, PDCL3, PLEKHM3, QPCTL, RNF152, SIT1, SPIC, UGGT1, YIPF4, ZNF234, ZNF566, ZNF573

Weak evidence from HITS-CLIP, PMID 27418678 (4):
SKAP2 TRMT2B TMEM184C BASP1

Weak evidence from PAR-CLIP, PMID 20371350 (5):
GINM1, ZBTB18, PTMA, SLC7A5, SRSF6

Weak evidence from PAR-CLIP, PMID 21572407 (18):
PON1 PPP2CA BLOC1S4 EMC1 DNAH10OS VWA7 MASTL SIGLEC14 SNX5 TRIM59 ANAPC16 VPS4B KIAA1958 PLPP3 LMNB1 TOR1AIP1 SLC67A2 SUB1

Weak evidence from PAR-CLIP, PMID 22012620 (4):
ABHD15, TOMM20, FAM168B, HOMEZ

Weak evidence from PAR-CLIP, PMID 22100165 (5):
- HHIP (hedgehog interacting protein)
- IDS (iduronate 2-sulfatase)
- TNRC6B (trinucleotide repeat containing adaptor 6B)
- ZDHHC2 (zDHHC palmitoyltransferase 2)
- GAGE1 (G antigen 1)

Weak evidence from PAR-CLIP, PMID 22291592 (1):
- MZT1 (mitotic spindle organizing protein 1)

Weak evidence from PAR-CLIP, PMID 23446348 (19):
LSM11, SIGLEC11, NKD1, XKR7, ZNF250, MIXL1, GALNT6, CRLF3, TUBB2A, F2RL3, CDK2, PBLD, ARPP19, CSRNP3, MNX1, MRPS16, INTU, ABHD18, FGD6

Weak evidence from PAR-CLIP, PMID 23592263 (51):
DCTN5, EEF1A1, C3, MRPS17, OPA3, KIAA1586, CYP2C19, NEDD4L, CHD7, GM2A, VMP1, ARL14EP, CLCC1, TMEM120B, BAZ2B, NT5DC3, RDH13, TMBIM6, ARAP2, TNFRSF13C, MRPS14, DUSP19, SLC33A1, FKBP5, TLCD2,
ACTR1A, NPM1, SGPP2, MARVELD2, FXR2, PARD6B, CDC25B, RBBP8, OTULINL, ATAD5, TET3, DNAL1, DISC1, IFNLR1, TMEM239, SNRPD1, TIMM8A, CCSER2, BLOC1S2, RFTN2, GPRASP3, CLSPN, NARF, CREBRF, ZNF490,
ZBTB8B

Weak evidence from PAR-CLIP, PMID 24398324 (2):
- ZNF460 (zinc finger protein 460)
- MTRNR2L10 (MT-RNR2 like 10 (pseudogene))

Weak evidence from PAR-CLIP, PMID 26701625 (36):
- C11orf98 (chromosome 11 open reading frame 98)
- IRGQ (immunity related GTPase Q)
- LILRA2 (leukocyte immunoglobulin like receptor A2)
- NPAP1 (nuclear pore associated protein 1)
- AP3M1 (adaptor related protein complex 3 subunit mu 1)
- TUBB (tubulin beta class I)
- TRIM6 (tripartite motif containing 6)
- MTPAP (mitochondrial poly(A) polymerase)
- CNBP (CCHC-type zinc finger nucleic acid binding protein)
- KIAA0513 (KIAA0513)
- SMC1A (structural maintenance of chromosomes 1A)
- DCPS (decapping enzyme, scavenger)
- HP1BP3 (heterochromatin protein 1 binding protein 3)
- MTMR10 (myotubularin related protein 10)
- ATP8B2 (ATPase phospholipid transporting 8B2)
- FAHD1 (FAH domain containing oxaloacetate decarboxylase 1)
- FAT3 (FAT atypical cadherin 3)
- SNAPC3 (small nuclear RNA activating complex polypeptide 3)
- CBS (cystathionine beta-synthase)
- WNT16 (Wnt family member 16)
- IGF2R (insulin like growth factor 2 receptor)
- CAPN15 (calpain 15)
- AP3S2 (adaptor related protein complex 3 subunit sigma 2)
- NONO (non-POU domain containing octamer binding)
- PCCB (propionyl-CoA carboxylase subunit beta)
- NUGGC (nuclear GTPase, germinal center associated)
- SLX4 (SLX4 structure-specific endonuclease subunit)
- SLC36A2 (solute carrier family 36 member 2)
- TCTN2 (tectonic family member 2)
- ZNF835 (zinc finger protein 835)
- SLC9A7 (solute carrier family 9 member A7)
- GUF1 (GTP binding elongation factor GUF1)
- METTL2B (methyltransferase 2B, tRNA N3-cytidine)
- RNF40 (ring finger protein 40)
- CD226 (CD226 molecule)
- ARPIN-AP3S2 (ARPIN-AP3S2 readthrough)

Weak evidence from PAR-CLIP, PMID 27292025 (56):
DSN1, SLC30A7, RBM4B, GNPTAB, TRMO, S100A16, GAPVD1, COLCA1, ESS2, C1GALT1C1, MRRF, LRRD1, TMPRSS12, RDH10, LHPP, LPP, EIF5A2, PKNOX1, ULBP3, B4GALT7, ZNF383, FOXK1, IHO1, LRPAP1, ARGFX,
APOBEC3F, TMEM91, ATL2, VENTX, PDE7A, ARPIN, SRSF1, ZNF607, TANK, DSTYK, GCNT3, KLF2, LYZ, TSPAN14, NPR1, NUDT19, OR2A4, CYP20A1, SMIM19, MRM3, RRP15, VTA1, NKAP, RNF11, MOCS3,
FYTTD1, GDPGP1, MCM9, WFDC8, UTP11, DYNC1LI2
